Regulator: WWP2
Type: protein
Organism: Homo sapiens
Identifier: O00308
Protein name: NEDD4-like E3 ubiquitin-protein ligase WWP2

Targets:
WWP2 up-regulates the activity of WWP1 by binding. PMID 25071155
WWP2 destabilizes ABI3 by polyubiquitination. PMID 15998807
WWP2 destabilizes TP73 by polyubiquitination. PMID 25071155
WWP2 up-regulates the activity of GSC by ubiquitination. PMID 21170031
WWP2 down-regulates the quantity of EGR2 by ubiquitination. PMID 19651900
WWP2 destabilizes PAIP1 by ubiquitination. PMID 25266661
WWP2 down-regulates the quantity of POLR2A by ubiquitination. PMID 31048545
WWP2 down-regulates the quantity of POU5F1 by ubiquitination. PMID 19274063
WWP2 destabilizes PTEN by ubiquitination. PMID 21532586
WWP2 down-regulates the quantity of SLC11A2 by ubiquitination. PMID 18776082
WWP2 down-regulates the quantity of SOX2 by ubiquitination. PMID 34732716